# BirA regulon

Organism: Chlorobium phaeobacteroides BS1
Source: RegPrecise 3
Regulator type: Transcription factor
Regulation mode: repressor
Size: 8 genes in 1 operons
Method: comparative genomics reconstruction; positions are relative to the first gene's start codon

Regulated operons:
Operon birA-bioB-bioF-bioG-bioC-bioD-bioA-SSF53335
  Site: TTGTCAAC-(16)-GTTGACAA at -93 (score 9.4)
  birA (Cphamn1_2459): Biotin-protein ligase (EC 6.3.4.15) / Biotin operon repressor
  bioB (Cphamn1_2458): Biotin synthase (EC 2.8.1.6)
  bioF (Cphamn1_2457): 8-amino-7-oxononanoate synthase (EC 2.3.1.47)
  bioG (Cphamn1_2456): Biotin synthesis protein bioG
  bioC (Cphamn1_2455): Biotin synthesis protein bioC
  bioD (Cphamn1_2454): Dethiobiotin synthetase (EC 6.3.3.3)
  bioA (Cphamn1_2453): Adenosylmethionine-8-amino-7-oxononanoate aminotransferase (EC 2.6.1.62)
  SSF53335 (Cphamn1_2452): hypothetical S-adenosyl-L-methionine-dependent methyltransferas

Biological process: Biotin biosynthesis
Effector: Biotin
Regulator family: BirA
Regulator locus tag: Cphamn1_2459
Regulog: BirA - Chlorobiales
